Pramipexole alleviates ferroptosis in HT22 cells induced by oxygen–glucose deprivation/reoxygenation via the Nrf2/SLC7A11/GPX4 pathway
Pramipexole alleviates ferroptosis in HT22 cells induced by oxygen–glucose deprivation/reoxygenation via the Nrf2/SLC7A11/GPX4 pathway. Linyao Zhang, et al. Sci Rep. 2026;16(NA). PMC13047050, S1

The Role of the Nrf2/SLC7A11/GPX4 in the Ferroptosis Regulatory Pathway

Candidate Homo sapiens genes, from OCR of the figure and alias matching: STEAP3, SLC7A11, GABPA, NFE2L2, GPX4, PUM3
